Text mining of the figure suggests these Homo sapiens genes: NFKB1, CALCR, NECTIN1, NR1I2, ATP6AP2, CHUK, IKBKB, IKBKG, IKBKE, TBK1, MAP3K14, MAP4K4

Caption: Schematic Representation of NF-κB’s Physiological Roles. The schematic diagram summarizes the physiological roles of the canonical and non-canonical NF-κB pathway
Paper: NF-κB: master regulator of cellular responses in health and disease. Alexander Hoffmann, et al. Immun Inflamm. 2025 Sep 4;1(1). PMC12883533, F5
Pathway figure: NFKB’s Physiological Roles
